GCDH: innate immunity interactions
Curated in InnateDB. Organism: Homo sapiens.

ADRB2 physically associates with GCDH (physical association). coimmunoprecipitation, epithelial cell, embryonic kidney cell line, PMID 23798571